Curated chemical-gene interactions, Comparative Toxicogenomics Database
Organism: Xenopus tropicalis

Interactions in context:
- the compound inhibits the reaction [cinnamaldehyde results in increased activity of TRPA1 protein] (PMID 22791718)

Compound: Ruthenium Red (MeSH D012430)
